Reaction: hexanoyl-CoA (MNXM1103616) + malonyl-CoA (MNXM1106093) + (E)-feruloyl-CoA (MNXM1369395) + H(+) (MNXM1) + H2O (WATER) = 6-dehydrogingerdione (MNXM1370803) + 2 CO2 (MNXM13) + 3 CoA (MNXM727276)
Mass and charge balanced.
Compounds:
- hexanoyl-CoA (MNXM1103616; chebi:62620), C27H42N7O17P3S, charge -4, SMILES CCCCCC(=O)SCCNC(=O)CCNC(=O)[C@H](O)C(C)(C)COP(=O)([O-])OP(=O)([O-])OC[C@H]1O[C@@H](N2C=NC3=C2N=CN=C3N)[C@H](O)[C@@H]1OP(=O)([O-])[O-]
- malonyl-CoA (MNXM1106093; chebi:57384), C24H33N7O19P3S, charge -5, SMILES CC(C)(COP(=O)([O-])OP(=O)([O-])OC[C@H]1O[C@@H](N2C=NC3=C2N=CN=C3N)[C@H](O)[C@@H]1OP(=O)([O-])[O-])[C@@H](O)C(=O)NCCC(=O)NCCSC(=O)CC(=O)[O-]
- (E)-feruloyl-CoA (MNXM1369395; chebi:87305), C31H40N7O19P3S, charge -4, SMILES COC1=CC(/C=C/C(=O)SCCNC(=O)CCNC(=O)[C@H](O)C(C)(C)COP(=O)([O-])OP(=O)([O-])OC[C@H]2O[C@@H](N3C=NC4=C3N=CN=C4N)[C@H](O)[C@@H]2OP(=O)([O-])[O-])=CC=C1O
- H(+) (MNXM1; mnx:PROTON), H, charge 1, SMILES [H+]
- H2O (WATER; mnx:WATER), H2O, charge 0, SMILES [H]O[H]
- 6-dehydrogingerdione (MNXM1370803; metacycM:CPD-13645), C17H22O4, charge 0, SMILES CCCCCC(=O)/C=C(O)/C=C/C1=CC(OC)=C(O)C=C1
- CO2 (MNXM13; chebi:16526), CO2, charge 0, SMILES O=C=O
- CoA (MNXM727276; chebi:57287), C21H32N7O16P3S, charge -4, SMILES CC(C)(COP(=O)([O-])OP(=O)([O-])OC[C@H]1O[C@@H](N2C=NC3=C2N=CN=C3N)[C@H](O)[C@@H]1OP(=O)([O-])[O-])[C@@H](O)C(=O)NCCC(=O)NCCS

The same reaction in each source database:
- ModelSEED: H2O + H+ + Malonyl-CoA + Feruloyl-CoA + Hexanoyl-CoA = 3 CoA + 2 CO2 + 1-Dehydro-[6]-gingerdione

Names: R08797

Source identifiers: ModelSEED rxn15793
MetaNetX MNXR196185
